Proposed model for the regulation of Dpr genes
A novel family of dehydrin-like proteins is involved in stress response in the human fungal pathogen Aspergillus fumigatus. Joanne Wong Sak Hoi, et al. Mol Biol Cell. 2011 Jun 1;22(11):1896-1906. PMC3103405, F10

Proposed model for the regulation of Dpr genes. In response to oxidative stress, cAMP is synthesized by the adenylyl cyclase AcyA. Due to high levels of cAMP, protein kinase A (PKA) is activated. In parallel, oxidative stress also activates signal transduction via the SakA-related MAPK pathway. Both pathways converge on the bZIP transcription factor AtfA. Once activated, AtfA binds to the promoter of its target gene DprA to positively regulate its transcription. In response to osmotic stress, the signal is transduced via the SakA-related MAPK pathway to activate a hypothetical osmotic stress regulator (OsrA), leading to the transcription of DprB. When subjected to pH-related stress, the signal is transduced via the extracellular pH response pathway (Pal) pathway mediated by the zinc finger transcription factor PacC. PacC binds to the promoter of DprB to positively regulate its transcription.

Candidate Homo sapiens genes, from OCR of the figure and alias matching: MAPK1, MAPK3, MAPK11, MAPK12, MAPK13, MAPK14, MAPK8, MAPK9, MAPK10, PAM, LRIT1, SHCBP1, PAGR1, SERPINE1, SERPINB2, PRKAR1A, PRKAR1B, PRKAR2A, PRKAR2B, PRKACA, PRKACB, PRKACG, ATF7
